Caption: Neighborhood of a tapped node is highlighted. Once a node (reaction or molecule) is tapped in the visualization, all nodes within 1-hop distance are shown as is and the rest of the pathway is greyed out. This figure also illustrates the ENZYME database information related to the catalyzing enzyme of the tapped reaction. Here, ENZYME database information for 2-oxoglutarate.ferredoxin oxidoreductase is displayed in the sidebar.
Paper: iPathCaseKEGG: An iPad interface for KEGG metabolic pathways. Stephen R Johnson, et al. Health Inf Sci Syst. 2013;1:4. PMC4336120, Figure 7
Pathway figure: Neighborhood of a tapped node is highlighted
